Organism: Bacillus cereus (strain ATCC 14579 / DSM 31 / CCUG 7414 / JCM 2152 / NBRC 15305 / NCIMB 9373 / NCTC 2599 / NRRL B-3711)

Member: Pyridoxal 5'-phosphate synthase subunit PdxS, gene pdxS (BC_0015), UniProt Q81JC6, EC 4.3.3.6
  aldehydo-D-ribose 5-phosphate + D-glyceraldehyde 3-phosphate + L-glutamine = pyridoxal 5'-phosphate + L-glutamate + phosphate + 3 H2O + H(+) [RHEA:31507]
  Evidence for the pathway: by sequence model
Member: Pyridoxal 5'-phosphate synthase subunit PdxT, gene pdxT (BC_0016), UniProt Q81JC5, EC 4.3.3.6, 3.5.1.2
  aldehydo-D-ribose 5-phosphate + D-glyceraldehyde 3-phosphate + L-glutamine = pyridoxal 5'-phosphate + L-glutamate + phosphate + 3 H2O + H(+) [RHEA:31507]
  L-glutamine + H2O = L-glutamate + NH4(+) [RHEA:15889]
  Evidence for the pathway: by sequence model

Pathway: pyridoxal 5'-phosphate biosynthesis (cofactor biosynthesis) in Bacillus cereus (strain ATCC 14579 / DSM 31 / CCUG 7414 / JCM 2152 / NBRC 15305 / NCIMB 9373 / NCTC 2599 / NRRL B-3711).
